Transport systems of one family in the Transporter Classification Database (Putative transport proteins).

Hypothetical protein of 379 aas and 10 putative TMSs
Example: HP of Rhodopirellula baltical [Planctomycetes]
Protein: Q7UER8 - Putative uncharacterized protein - Rhodopirellula baltica (strain SH1) - 10 TMS

Hypothetical protein of 325 aas and 8 putative TMSs
Example: HP of Myxococcus fulvus [Proteobacteria]
Protein: F8CBJ3 - Putative uncharacterized protein - Myxococcus fulvus (strain ATCC BAA-855 / HW-1) - 8 TMS

Hypothetical protein of 427 aas and 12 putative TMSs
Example: HP of Bacillus subtilis [Firmicutes]
Protein: D4G175 - Putative uncharacterized protein - Bacillus subtilis subsp. natto BEST195 - 12 TMS

Hypothetical protein of 338 aas and 10 putative TMSs
Example: HP of Flavobacterium branchiophilum [Flavobacteria]
Protein: G2Z718 - Putative uncharacterized protein - Flavobacterium branchiophilum (strain FL-15) - 10 TMS

Hypothetical protein of 381 aas and 10 TMSs
Example: HP of Stigmatella aurantiaca [Proteobacteria]
Protein: Q09CH6 - Conserved uncharacterized protein - Stigmatella aurantiaca (strain DW4/3-1) - 10 TMS

The Mir6493 protein
Example: Mir6493 of Mesorhizobium loti [Proteobacteeria]
Protein: Q989B9 - Mlr6493 protein - Rhizobium loti (strain MAFF303099) - 10 TMS

Hypothetical protein
Example: HP of Mycobacterium fortuitum [Actinobacteria]
Protein: K0VHI2 - Uncharacterized protein - Mycobacterium fortuitum subsp. fortuitum DSM 46621 - 10 TMS

TRP repeat containing protein of 728 aas and 10 TMSs.
Example: TRP repeat protein of Koribacter versatillis [Acidobacteria]
Protein: Q1INJ4 - TPR repeat protein - Koribacter versatilis (strain Ellin345) - 10 TMS

10 TMS protein
Example: 10 TMS protein of Rhodopirellula baltica [Planctomycetes]
Protein: Q7UNA5 - Putative uncharacterized protein - Rhodopirellula baltica (strain SH1) - 10 TMS

Uncharacterized protein of 322 aas and 10 putative TMSs.
Example: UP of Isosphaera pallida
Protein: E8R3Q1 - Uncharacterized protein - Isosphaera pallida (strain ATCC 43644 / DSM 9630 / IS1B) - 10 TMS

Uncharacterized protein of 341 aas and 10 TMSs.
Example: UP of Planctopirus limnophila (Planctomyces limnophilus)
Protein: D5SRZ7 - Uncharacterized protein - Planctopirus limnophila (strain ATCC 43296 / DSM 3776 / IFAM 1008 / 290) - 10 TMS

Uncharacterized protein of 571 aas and 10 TMSs
Example: UP of Hydrocarboniphaga effusa
Protein: I7ZA57 - Uncharacterized protein - Hydrocarboniphaga effusa AP103 - 10 TMS

The entry described above is The 10 TMS Integral Membrane Protein (10-IMP) Family (TC 9.B.147).